MNXR183682: reaction in the MetaNetX namespace

Reaction: a reduced two electron carrier + 1,8-cineole + O2 = 6-endo-Hydroxycineole + Acceptor + H2O
Not balanced or not checked.
Compounds:
- a reduced two electron carrier (MNXM36; metacycM:Donor-H2), H4*, charge 0, SMILES [H][*]([H])([H])[H]
- 1,8-cineole (MNXM734504; chebi:27961), C10H18O, charge 0, SMILES CC1(C)O[C@]2(C)CC[C@H]1CC2
- O2 (MNXM735438; chebi:15379), O2, charge 0, SMILES O=O
- 6-endo-Hydroxycineole (MNXM733590; seedM:cpd01984), C10H18O2, charge 0, SMILES CC12CCC(C(O)C1)C(C)(C)O2
- Acceptor (MNXM8975; keggC:C00028)
- H2O (WATER; mnx:WATER), H2O, charge 0, SMILES [H]O[H]

The same reaction in each source database:
- ModelSEED rxn40812: O2 + 1,8-Cineol + Donor-H2 = H2O + 6-endo-Hydroxycineole + Acceptor
